Complex: GABA-A receptor, alpha3-beta2-gamma2
Organism: Homo sapiens
Complex Portal accession: CPX-8580
Also called: Gamma-aminobutyric acid (GABA-A) receptor; GABA-A alpha3/beta2/gamma2 receptor; GABRA3/GABRB2/GABRG2 receptor; GABA-A (a3-b2-g2) receptor
Assembly: Heteropentamer

Ligand-gated chloride channel which acts as the main driver of fast inhibitory neurotransmission in the nervous system. GABA (CHEBI:16865), the major inhibitory neurotransmitter in the vertebrate brain, mediates neuronal inhibition by binding to the GABA/benzodiazepine receptor and opening a chloride ion-selective pore. GABA-A receptors assemble in specific combinations of receptor subunits from a pool of nineteen in a cell-type specific manner, giving rise to receptors with distinct distributions and functions in both physiological and disease states. GABA-A alpha-3 receptor subtypes undergo pre-mRNA editing by adenosine desaminase (ADAR) resulting in reduced cell surface expression and the total number of alpha-3 subunits, suggesting that editing plays a role in receptor trafficking. Their many allosteric sites, which bind compounds with anticonvulsant, anti-anxiety, analgesic, sedative and anaesthetic properties make GABA-A receptors attractive drug targets.

Properties: Most GABAA receptors contain one type of alpha and beta subunit, and a single gamma polypeptide in a ratio of 2:2:1; GABA-A receptor, alpha-3/beta-2/gamma-2 (a3b2g2) assembly is thought to contain 2 x a3, 2 x b2 and 1 x g2 subunits, arranged around a central chloride ion channel in a symmetrical fashion. Neurotransmitter binding site is typically at the extracellular interface between two neighboring subunits, where the principal face (+) is made up of three loops (A, B, and C), and the complementary face (-) of three beta-strands and one loop (D, E, F, or G). Binding sites for GABA and benzodiazepine are thought to be at the b2+/a3- and a3+/g2- at the principal and complementary interfaces, respectively. Receptor components comprise an extracellular domain (ECD) rich in beta-sheets, a transmembrane domain (TMD) consisting of four alpha helices, and two intracellular, unstructured loops; a short M1–2 and a longer M3–4 loop, connecting the alpha-helices. The ECDs harbor the sites for the natural agonist GABA and drugs, such as benzodiazepines, while the TMD hosts the binding site for allosteric modulators such as endogenous neurosteroids.

Gene Ontology: GABA-A receptor activity (GO:0004890); extracellular ligand-gated monoatomic ion channel activity (GO:0005230); chloride channel activity (GO:0005254); gamma-aminobutyric acid signaling pathway (GO:0007214); benzodiazepine receptor activity (GO:0008503); GABA-A receptor complex (GO:1902711)

Components:
GABRG2 (Gamma-aminobutyric acid receptor subunit gamma-2, UniProt P18507), 1 copy
GABRA3 (Gamma-aminobutyric acid receptor subunit alpha-3, UniProt P34903), 2 copies
GABRB2 (Gamma-aminobutyric acid receptor subunit beta-2, UniProt P47870), 2 copies

Ligands: Benzodiazepines (CHEBI:22720); ineffective without the presence of GABA.; Gamma-aminobutyric acid (CHEBI:16865); Allopregnanolone (CHEBI:50169)
Disease: Implicated in a variety of neurological and neuropsychiatric disorders resulting from the dysregulation of GABAergic synapses, including epilepsy, eating disorders, autism and bipolar disorders.
Rhea reactions: RHEA:29823
ChEMBL targets: CHEMBL2111339
Evidence: biological system reconstruction evidence based on paralogy evidence used in manual assertion (ECO:0005546)
References: PMID 35005623, PMID 34417930